A KEGG ortholog group

Pathways
* Salivary secretion (map04970)
* Pancreatic secretion (map04972)
* Vibrio cholerae infection (map05110)

Diseases
* Deafness, autosomal dominant (H00604)
* Delpire-McNeill syndrome (H02933)
* Kilquist syndrome (H02934)

Functional classification
* KEGG Orthology (KO) > Brite Hierarchies > Protein families: metabolism > Protein phosphatases and associated proteins
* KEGG Orthology (KO) > Brite Hierarchies > Protein families: signaling and cellular processes > Transporters
* Protein phosphatases and associated proteins > Protein serine/threonine phosphatases > Phosphoprotein phosphatases (PPPs) > Protein phosphatase-1 > PP1-interacting proteins (PIPs)
* Transporters > Solute carrier family (SLC) > SLC12: Electroneutral cation-coupled Cl cotransporter

This ortholog is solute carrier family 12 (sodium/potassium/chloride transporter), member 2.
KEGG ortholog K10951
Symbol: SLC12A2, NKCC1

Genes in model organisms
* Homo sapiens (human): SLC12A2
* Mus musculus (house mouse): Slc12a2
* Drosophila melanogaster (fruit fly): NKCC, Ncc69
* Caenorhabditis elegans (nematode): CELE_B0303.11, nkcc-1
* Rattus norvegicus (rat): Slc12a2
* Danio rerio (zebrafish): slc12a2l, slc12a2

Cross-references
* GO: 0008511
* TC: 2.A.30.1.4 2.A.30.1.5 2.A.30.1.8

References
* Payne JA et al. Primary structure, functional expression, and chromosomal localization of the bumetanide-sensitive Na-K-Cl cotransporter in human colon. J Biol Chem 270:17977-85 (1995) PMID:7629105
* Hebert SC et al. Molecular physiology of cation-coupled Cl- cotransport: the SLC12 family. Pflugers Arch 447:580-93 (2004) doi:10.1007/s00424-003-1066-3
